Organism: Homo sapiens
EC: 1.14.13.148, 1.14.13.8
Location: Endoplasmic reticulum membrane; Microsome membrane
General function: Involved in flavin-containing monooxygenase activity
Specific function: This protein is involved in the oxidative metabolism of a variety of xenobiotics such as drugs and pesticides. Form I catalyzes the N-oxygenation of secondary and tertiary amines.
Domains: FMO-like (PF00743)

## Reactions
reaction R05623 (experimental data)
reaction R08266 (experimental data)

## Pathways
Drug metabolism - cytochrome P450 (map00982); Tamoxifen Action Pathway (SMP00471); Tamoxifen Metabolism Pathway (SMP00606)

## Associated metabolites
FAD; NADP; NADPH; N,N-Dimethylaniline; Dimethylaniline-N-oxide; Cevimeline (PMID 11725960, 12608011); Cimetidine (PMID 19283698, 11465082); Voriconazole (PMID 19515014); N-Desmethyltamoxifen (PMID 19515014); Oxygen; Water; Trimethylamine; Hydrogen Ion; Trimethylamine N-oxide; Tamoxifen; Tamoxifen N-oxide

## Gene Ontology
Biological process: xenobiotic metabolic process; response to lipopolysaccharide; toxin metabolic process; organic acid metabolic process; NADPH oxidation; response to osmotic stress
Cellular component: integral to membrane; endoplasmic reticulum lumen; intrinsic to endoplasmic reticulum membrane
Component: cell part; membrane part; intrinsic to membrane; intrinsic to organelle membrane; intrinsic to endoplasmic reticulum membrane
Function: binding; nucleotide binding; catalytic activity; nucleoside binding; purine nucleoside binding; adenyl nucleotide binding; oxidoreductase activity; fad or fadh2 binding; nadp or nadph binding; monooxygenase activity; oxidoreductase activity, acting on paired donors, with incorporation or reduction of molecular oxygen, nadh or nadph as one donor, and incorporation of one atom of oxygen; flavin-containing monooxygenase activity
Molecular function: NADP binding; flavin adenine dinucleotide binding; N,N-dimethylaniline monooxygenase activity
Process: metabolic process; oxidation reduction

## References
PMID 14702039, PMID 15489334, PMID 16710414, PMID 12527699, PMID 1712018

Protein: Dimethylaniline monooxygenase [N-oxide-forming] 1 (gene FMO1, UniProt Q01740, HMDBP00185, locus 1q24.3); also called Dimethylaniline oxidase 1, FMO 1, Fetal hepatic flavin-containing monooxygenase 1